MNXR176411: RXN-12418.c

Reaction: UDP (MNXM1102128) + Xyloglucans-Galactose-23 (MNXM741473) = UDP-alpha-D-galactose (MNXM1104754) + Xyloglucans-Galactose-3 (MNXM728079)
Not balanced or not checked.
Compounds:
- UDP (MNXM1102128; chebi:58223), C9H11N2O12P2, charge -3, SMILES O=C1C=CN([C@@H]2O[C@H](COP(=O)([O-])OP(=O)([O-])[O-])[C@@H](O)[C@H]2O)C(=O)N1
- Xyloglucans-Galactose-23 (MNXM741473; seedM:cpd28359), C49H80O43*2, charge 0, SMILES [*]O[C@@H]1O[C@H](CO)[C@@H](O[C@@H]2O[C@H](CO[C@H]3OC[C@@H](O)[C@H](O)[C@H]3O[C@@H]3O[C@H](O)[C@H](O)[C@H](O)[C@H]3O)[C@@H](O[C@@H]3O[C@H](CO[C@H]4OC[C@@H](O)[C@H](O)[C@H]4O[C@@H]4O[C@H](O)[C@H](O)[C@H](O)[C@H]4O)[C@@H](O[C@@H]4O[C@H](CO[C@H]5OC[C@@H](O)[C@H](O)[C@H]5O)[C@@H](O[*])[C@H](O)[C@H]4O)[C@H](O)[C@H]3O)[C@H](O)[C@H]2O)[C@H](O)[C@H]1O
- UDP-alpha-D-galactose (MNXM1104754; chebi:66914), C15H22N2O17P2, charge -2, SMILES O=C1C=CN([C@@H]2O[C@H](COP(=O)([O-])OP(=O)([O-])O[C@H]3O[C@H](CO)[C@H](O)[C@H](O)[C@H]3O)[C@@H](O)[C@H]2O)C(=O)N1
- Xyloglucans-Galactose-3 (MNXM728079; seedM:cpd28360), C44H72O38*2, charge 0, SMILES [*]O[C@@H]1O[C@H](CO)[C@@H](O[C@@H]2O[C@H](CO[C@H]3OC[C@@H](O)[C@H](O)[C@H]3O[C@@H]3O[C@H](O)[C@H](O)[C@H](O)[C@H]3O)[C@@H](O[C@@H]3O[C@H](CO[C@H]4OC[C@@H](O)[C@H](O)[C@H]4O)[C@@H](O[C@@H]4O[C@H](CO[C@H]5OC[C@@H](O)[C@H](O)[C@H]5O)[C@@H](O[*])[C@H](O)[C@H]4O)[C@H](O)[C@H]3O)[C@H](O)[C@H]2O)[C@H](O)[C@H]1O

The same reaction in each source database:
- ModelSEED rxn22885 (RXN-12418.c): UDP-galactose + Xyloglucans-Galactose-3 = UDP + Xyloglucans-Galactose-23
- ModelSEED rxn44362: Xyloglucans-Galactose-3 + UDP-D-galactopyranose = UDP + Xyloglucans-Galactose-23
